4-coumaroyl-4'-hydroxyphenyllactate (cpd24674) in ModelSEED biochemistry

formula C18H15O6, charge -1, mass 328.0; SMILES O=C(/C=C/c1ccc(O)cc1)O[C@H](Cc1ccc(O)cc1)C(=O)[O-]; InChIKey LVPGCTXCBGXZHO-ZWIJEDICSA-M

Synonyms: 4-coumaryl-4'-hydroxyphenyllactic acid

MetaCyc CPD-6976

Formed in:
- 4-Coumaroyl-CoA + (R)-3-(4-Hydroxyphenyl)lactate <=> CoA + 4-coumaroyl-4'-hydroxyphenyllactate (rxn24336)
Consumed in:
- NADPH + O2 + H+ + 4-coumaroyl-4'-hydroxyphenyllactate => H2O + NADP + caffeoyl-4'-hydroxyphenyllactate (rxn24337)
- NADPH + O2 + H+ + 4-coumaroyl-4'-hydroxyphenyllactate => H2O + NADP + 4-coumaroyl-3',4'-dihydroxyphenyllactate (rxn24339)
- O2 + Reduced flavin + 4-coumaroyl-4'-hydroxyphenyllactate <=> H2O + H+ + Flavin + 4-coumaroyl-3',4'-dihydroxyphenyllactate (rxn43346)
- O2 + Reduced flavin + 4-coumaroyl-4'-hydroxyphenyllactate <=> H2O + H+ + Flavin + caffeoyl-4'-hydroxyphenyllactate (rxn47932)